BioModels BIOMD0000000928, file MODEL1704120000_url.xml: Baker2017 - The role of cytokines, MMPs and fibronectin fragments osteoarthritis

Publication: PMID 28213682

Baker2017 - The role of cytokines, MMPs and fibronectin fragments osteoarthritis
This model is described in the article:
Mathematical modelling of cytokines, MMPs and fibronectin fragments in osteoarthritic cartilage.
Baker M, Brook BS, Owen MR.
J Math Biol 2017 Feb; :
Abstract:
Osteoarthritis (OA) is a degenerative disease which causes pain and stiffness in joints. OA progresses through excessive degradation of joint cartilage, eventually leading to significant joint degeneration and loss of function. Cytokines, a group of cell signalling proteins, present in raised concentrations in OA joints, can be classified into pro-inflammatory and anti-inflammatory groups. They mediate cartilage degradation through several mechanisms, primarily the up-regulation of matrix metalloproteinases (MMPs), a group of collagen-degrading enzymes. In this paper we show that the interactions of cytokines within cartilage have a crucial role to play in OA progression and treatment. We develop a four-variable ordinary differential equation model for the interactions between pro- and anti-inflammatory cytokines, MMPs and fibronectin fragments (Fn-fs), a by-product of cartilage degradation and up-regulator of cytokines. We show that the model has four classes of dynamic behaviour: homoeostasis, bistable inflammation, tristable inflammation and persistent inflammation. We show that positive and negative feedbacks controlling cytokine production rates can determine either a pre-disposition to OA or initiation of OA. Further, we show that manipulation of cytokine, MMP and Fn-fs levels can be used to treat OA, but we suggest that multiple treatment targets may be essential to halt or slow disease progression.


Species
- solution0: initial 5
- solution1: initial 0
- solution2: initial 0
- solution3: initial 0

Reactions
1. R_1: (nothing) => solution3
   rate = Fdam
2. R_2: solution2 => solution2 + solution3
   rate = solution2
3. R_3: solution3 => (nothing)
   rate = Gamma_f * solution3
4. R_4: (nothing) => solution2
   rate = Mbp
5. R_5: solution0 => solution0 + solution2
   rate = Mpp * 1 / (Mph + solution0^2) * solution0^2
6. R_6: solution2 => (nothing)
   rate = Gamma_m * solution2
7. R_7: solution0 => solution0 + solution1
   rate = App * 1 / (Aph + solution0^2) * solution0^2
8. R_8: solution3 => solution1 + solution3
   rate = Afp * 1 / (Afh + solution3^2) * solution3^2
9. R_9: solution1 => (nothing)
   rate = solution1
10. R_10: solution1 => solution0 + solution1
   rate = Pbp / (1 + solution1^2)
11. R_11: solution0 + solution1 => 2 solution0 + solution1
   rate = 1 / (1 + solution1^2) * Ppp / (1 + solution0^2) * solution0^2
12. R_12: solution1 + solution3 => solution0 + solution1 + solution3
   rate = 1 / (1 + solution1^2) * Pfp / (1 + solution3^2) * solution3^2
13. R_13: solution0 => (nothing)
   rate = Gamma_p * solution0

Parameters
Afh = 1; Afp = 10; Aph = 1; App = 10; Fdam = 0; Gamma_f = 1; Gamma_m = 1; Gamma_p = 1; Mbp = 0.01; Mph = 1; Mpp = 10; Pbp = 0.01
Pfp = 10; Ppp = 10